Protoheme biosynthesis in Bacillus thuringiensis subsp. konkukian (strain 97-27)

Class: Porphyrin-containing compound metabolism

Member: Coproheme decarboxylase, gene chdC (BT9727_5069), UniProt Q6HAP7, EC 1.3.98.5
  Fe-coproporphyrin III + 2 H2O2 + 2 H(+) => heme b + 2 CO2 + 4 H2O [RHEA:56516]
  Fe-coproporphyrin III + H2O2 + H(+) => harderoheme III + CO2 + 2 H2O [RHEA:57940]
  harderoheme III + H2O2 + H(+) => heme b + CO2 + 2 H2O [RHEA:57944]
  Cofactors: Fe-coproporphyrin III
  Function: Involved in coproporphyrin-dependent heme b biosynthesis. Catalyzes the decarboxylation of Fe-coproporphyrin III (coproheme) to heme b (protoheme IX), the last step of the pathway. The reaction occurs in a stepwise manner with a three-propionate intermediate.
  Evidence for the pathway: by sequence model
Member: Coproporphyrin III ferrochelatase 1, gene cpfC1 (BT9727_0985), UniProt Q6HM97, EC 4.99.1.9
  coproporphyrin III + Fe(2+) => Fe-coproporphyrin III + 2 H(+) [RHEA:49572]
  Location: Cytoplasm
  Evidence for the pathway: by sequence model
Member: Coproporphyrin III ferrochelatase 2, gene cpfC2 (BT9727_1056), UniProt Q6HM28, EC 4.99.1.9
  coproporphyrin III + Fe(2+) => Fe-coproporphyrin III + 2 H(+) [RHEA:49572]
  Location: Cytoplasm
  Evidence for the pathway: by sequence model
